Text mining of the figure suggests these Homo sapiens genes: SMAD2, SMAD1, SMAD5

Caption: The balance in signalling through either ALK-1 or ALK-5 regulates leptin expression in MSC. TGFβ1 was shown to signal by the ALK-5-Smad2/3 pathway and/or the ALK-1-Smad1/5 pathway []. When TGFβ1 binds to TGFβRII, it induces the activation of both ALK-1 and ALK-5 pathways, with a predominance of the inhibitory ALK-5-Smad-2 route. However, the inhibition of ALK-5 favors the activator ALK-1 route, leading to increased leptin expression. In the presence of prednisolone, TGFβRII expression is up-regulated, but the ALK-5-p-Smad2 pathway is down-regulated and the ALK-1-Smad1/5 pathway is favored, thereby leading to amplified leptin expression.
Paper: Differential Signalling Through ALK-1 and ALK-5 Regulates Leptin Expression in Mesenchymal Stem Cells. Mustapha Zeddou, et al. Stem Cells Dev. 2012 Jul 20;21(11):1948-1955. PMC3396155, FIG. 5
Pathway figure: The balance in signalling through either ALK-1 or ALK-5 regulates leptin expression in MSC
